PPAR signaling pathway regulated by high the concentration of ciglitazone
Effect of ciglitazone on adipogenic transdifferentiation of bovine skeletal muscle satellite cells. Junfang Zhang, et al. J Anim Sci Technol. 2021 Jul;63(4):934-953. PMC8367394, F12

PPAR, proliferator-activated receptor.

Automatic matches of the figure's words to Homo sapiens gene names (unchecked): APOA1, LPL, PLTP, UCP1, UBC, PDK1, AQP7
